Reaction: (2Z)-2-hydroxypenta-2,4-dienoate (MNXM1364412) + H2O (WATER) = (S)-4-hydroxy-2-oxopentanoate (MNXM1364820)
Mass and charge balanced.
Compounds:
- (2Z)-2-hydroxypenta-2,4-dienoate (MNXM1364412; chebi:67152), C5H5O3, charge -1, SMILES C=C/C=C(\O)C(=O)[O-]
- H2O (WATER; mnx:WATER), H2O, charge 0, SMILES [H]O[H]
- (S)-4-hydroxy-2-oxopentanoate (MNXM1364820; chebi:73143), C5H7O4, charge -1, SMILES C[C@H](O)CC(=O)C(=O)[O-]

The same reaction in each source database:
- MetaCyc: (S)-4-hydroxy-2-oxopentanoate <= (2Z)-2-hydroxypenta-2,4-dienoate + H2O
- Rhea: (S)-4-hydroxy-2-oxopentanoate = (2Z)-2-hydroxypenta-2,4-dienoate + H2O

Names: 2-oxopent-4-enoate hydratase
EC numbers: 4.2.1.80 (2-oxopent-4-enoate hydratase)
Source identifiers: MetaCyc 2-OXOPENT-4-ENOATE-HYDRATASE-RXN, Rhea 22580
MetaNetX MNXR198698
